# apraclonidine
Type: synthetic organic, approved drug

Targets:
- α2A-adrenoceptor [ADRA2A] (agonist; pKi 8.5; human; PMID 8784451)
- α2C-adrenoceptor [ADRA2C] (agonist; pKi 7.5; human; PMID 8784451, 36101495)